Reaction catalysed:
- estrone + 3'-phosphoadenylyl sulfate = estrone 3-sulfate + adenosine 3',5'-bisphosphate + H(+)
Rhea reactions: estrone + 3'-phosphoadenylyl sulfate = estrone 3-sulfate + adenosine 3',5'-bisphosphate + H(+) (RHEA:15973)

Swiss-Prot proteins (5 in 5 organisms):
- Bos taurus (Bovine): SULT1E1 (P19217)
- Cavia porcellus (Guinea pig): SULT1E1 (P49887)
- Homo sapiens (Human): SULT1E1 (P49888)
- Mus musculus (Mouse): Sult1e1 (P49891)
- Rattus norvegicus (Rat): Sult1e1 (P52844)

This is EC 2.8.2.4, estrone sulfotransferase.
Class: Transferases (EC 2.-.-.-) > Transferring sulfur-containing groups (EC 2.8.-.-) > Sulfotransferases (EC 2.8.2.-)
